Ortholog: DNA-directed RNA polymerase subunit omega
KEGG ortholog K03060
Symbol: rpoZ
EC: 2.7.7.6

## Pathways
* RNA polymerase (map03020)

## Functional classification
* KEGG Orthology (KO) > Brite Hierarchies > Protein families: genetic information processing > Transcription machinery
* KEGG Orthology (KO) > Brite Hierarchies > Protein families: genetic information processing > DNA repair and recombination proteins
* Enzymes > 2. Transferases > 2.7  Transferring phosphorus-containing groups > 2.7.7  Nucleotidyltransferases > 2.7.7.6  DNA-directed RNA polymerase
* Transcription machinery > Prokaryotic type > Bacterial type > RNA polymerase > Core subunits
* DNA repair and recombination proteins > Prokaryotic type > SSBR (single strand breaks repair) > NER (nucleotide excision repair) > TCR (transcription coupled repair) factors > DNA-directed RNA polymerase complex (RNAP)
* RNA polymerases [br01611.html] > RNA polymerases in prokaryotes and eukaryotes

## Genes in model organisms
* Escherichia coli K-12 MG1655: rpoZ
* Bacillus subtilis subsp. subtilis 168: rpoZ
* Mycobacterium tuberculosis H37Rv: rpoZ
* Pseudomonas aeruginosa PAO1: rpoZ
* Synechocystis sp. PCC 6803: ssl2982

## Cross-references
* COG: COG1758
* GO: 0003899

## References
* Dey A et al. Role of an RNA polymerase interacting protein, MsRbpA, from Mycobacterium smegmatis in phenotypic tolerance to rifampicin. Microbiology 156:873-83 (2010) doi:10.1099/mic.0.033670-0
